A KEGG ortholog group

## Functional classification
KEGG Orthology (KO) > Brite Hierarchies > Protein families: metabolism > Peptidases and inhibitors
Enzymes > 3. Hydrolases > 3.4  Acting on peptide bonds (peptidases) > 3.4.21  Serine endopeptidases > 3.4.21.116  SpoIVB peptidase
Peptidases and inhibitors > Serine peptidases > Family S55: SpoIVB peptidase family

The ortholog described above: stage IV sporulation protein B
KEGG ortholog K06399
Symbol: spoIVB
EC: 3.4.21.116

## Genes in model organisms
Bacillus subtilis subsp. subtilis 168: spoIVB

## Cross-references
COG: COG0750

## References
Hoa NT et al. The Bacillus subtilis signaling protein SpoIVB defines a new family of serine peptidases. J Bacteriol 184:191-9 (2002) doi:10.1128/JB.184.1.191-199.2002
